Pathway figure: Interactions between pathogens and LAP/CASM
Paper: Control of infection by LC3-associated phagocytosis, CASM, and detection of raised vacuolar pH by the V-ATPase-ATG16L1 axis. Yingxue Wang, et al. Sci Adv. 2022 Oct;8(43):eabn3298. PMC9604538, F5
Candidate Homo sapiens genes, from OCR of the figure and alias matching: VAMP8, ATG12, ATG5, ATG16L1
Candidate Mus musculus genes, from OCR of the figure and alias matching: Vamp8, Atg12, Atg5, Ccd, Atg16l1

Caption: Pathogen entry activates TLR signaling followed by Rubicon-mediated assembly of the p67phox:p40phox:p47phox NADPH/NOX2 (gp91phox, p22phox) complex on the vacuole. Production of ROS raises vacuolar pH to activate the V-ATPase-ATG16L1 axis to conjugate LC3 to vacuolar membranes. The V-ATPase-ATG16L1 axis can also be activated when vacuolar membranes are damaged during assembly of membrane pores and translocons by pathogens. Several pathogens inhibit this pathway to slow delivery to lysosomes. Melanin in the spores of Aspergillus sequesters Ca++ required for recruitment of calmodulin (CaM) to the phagosome membrane. (i) CaM facilitates assembly of the p91phox:p40phox:p47phox complex. Mycobacterium use a type 7 secretion system (T7SS) to generate a 5-nm pore to deliver CpsA into the cytosol (ii). CpsA binds p40phox, and p47phox inhibits ROS production. Leishmania secrete exosomes containing GP63 (iii), which fuse with the phagosome membrane to deliver GP63 into the cytosol. GP63 is a metalloprotease that degrades VAMP to slow assembly of the p67phox:p40phox:p47phox complex. Salmonella assemble a type 3 secretion system (TSS3) to deliver SopF into the cytosol (iv). SopF inhibits binding of the WD domain of ATG16L1 to V-ATPase to inhibit the V-ATPase-ATG16L1 axis and conjugation of LC3. Legionella assemble a type 4 secretion system (T4SS) to deliver RavZ into the cytosol (v). RavZ is a protease that releases LC3 from the vacuole by deconjugating LC3 from PE.
